MNXR129658: glutamine--pyruvate transaminase

Reaction: 2-oxoglutaramate + L-glutamate methyl ester = 5-Methoxy-4,5-dioxopentanoate + L-glutamine
Not balanced or not checked.
Compounds:
- 2-oxoglutaramate (MNXM1091725; chebi:16769), C5H6NO4, charge -1, SMILES NC(=O)CCC(=O)C(=O)[O-]
- L-glutamate methyl ester (MNXM59397; chebi:28575), C6H11NO4, charge 0, SMILES COC(=O)[C@@H](N)CCC(=O)O
- 5-Methoxy-4,5-dioxopentanoate (MNXM166562; sabiorkM:25258)
- L-glutamine (MNXM37; chebi:58359), C5H10N2O3, charge 0, SMILES NC(=O)CC[C@H]([NH3+])C(=O)[O-]
EC numbers: 2.6.1.15 (glutamine--pyruvate transaminase)

The same reaction in each source database:
- SABIO-RK 10371: 2-Oxoglutaramate + L-Glutamate methylester = L-Glutamine + 5-Methoxy-4,5-dioxopentanoate
